# Cytidine 5'-{[hydroxy(2-hydroxyethyl)phosphonoyl]phosphate}
KEGG compound C22216
Also called: HEP-CMP

Properties
Formula: C11H19N3O11P2
Exact mass: 431.0495
Mol weight: 431.23

Reactions
2 S-Adenosyl-L-methionine + Cytidine 5'-{[hydroxy(2-hydroxyethyl)phosphonoyl]phosphate} + Reduced acceptor <=> S-Adenosyl-L-homocysteine + 5'-Deoxyadenosine + L-Methionine + Cytidine 5'-({hydroxy[(S)-2-hydroxypropyl]phosphonoyl}phosphate) + Acceptor (R12497, EC 2.1.1.308)
2-Hydroxyethylphosphonate + CTP <=> Cytidine 5'-{[hydroxy(2-hydroxyethyl)phosphonoyl]phosphate} + Diphosphate (R12498, EC 2.7.7.104)
Methylcobalamin + Cytidine 5'-{[hydroxy(2-hydroxyethyl)phosphonoyl]phosphate} + S-Adenosyl-L-methionine <=> Vitamin B12 + Cytidine 5'-({hydroxy[(S)-2-hydroxypropyl]phosphonoyl}phosphate) + 5'-Deoxyadenosine + L-Methionine (R13410, EC 2.1.1.308)

Pathways
Biosynthesis of various antibiotics (map00998)
Metabolic pathways (map01100)
Biosynthesis of secondary metabolites (map01110)

Modules
Fosfomycin biosynthesis, phosphoenolpyruvate => fosfomycin (M00903)

Cross-references
PubChem: 405226407
PDB-CCD: 7XL[PDBj]
